Tspan5: innate immunity interactions
Curated in InnateDB. Organism: Mus musculus.

Egr2 interacts with Tspan5 (physical association; Tspan5 dna). chromatin immunoprecipitation assay, CD4-positive helper T cell, lymphoid tissue, PMID 23548837